Organism: Homo sapiens

Regulation collected from pathway and interaction resources:
- ATM (Serine-protein kinase ATM) acts on [this gene product] [SPIKE; PMID 17525332]
- Signalling regulators without a cited paper, each acts on [this gene product]: CHEK1 [PhosphoSite, iPTMnet]
- ZNF331 (Zinc finger protein 331) induces transcription of [this gene product] [NTNU.Curated; PMID 22370639]
- Phosphorylation at Ser67 by CHEK1 [PhosphoSite]
- Binding partners, no direction known: INTS3 [SPIKE; PMID 19759019]; [this gene product] [HINT, HPRD, IntAct; PMID 15133161, 31550237, 9033597]

Intercellular roles and location: intracellular

Target: SSBP1
Identifier: Q04837
Protein name: Single-stranded DNA-binding protein, mitochondrial